H2S transport via diffusion in an organism that the file does not name
Subsystem of OptFlux repository model iAK692, a genome-scale metabolic model of an organism that the file does not name. It holds 2 reactions.

1. H2s transport via diffusion (extracellular to periplasm) (H2Stex)
   H2S [cytosol] <-> H2S [extra_organism] Closed in the default model.

Boundary reactions, extra_organism, closed by default: H2S.